Text mining of the figure suggests these Homo sapiens genes: ACLY, PDC, ACSS2, CDYL, GCDH

Caption: Bold = enzyme, italics = pathway, ACLY = ATP citrate lyase, ACSS2 = Acyl-CoA synthetase short-chain family member 2, PDC = pyruvate dehydrogenase complex, TCA cycle = tricarboxylic acid cycle, CDYL = chromodomain Y-like transcription corepressor, MDC = malonyl-CoA decarboxylase, ACC = acetyl-coA carboxylase, SCAD = short-chain acyl-CoA dehydrogenase, GCDH = glutaryl-CoA dehydrogenase, PCC = propionyl-CoA carboxylase, α-KG = α-ketoglutarate, α-KGDH = α-ketoglutarate dehydrogenase, SCS = succinyl-CoA synthetase, SDH = succinate dehydrogenase, LDH = lactate dehydrogenase.
Paper: Chromatin as a key consumer in the metabolite economy. Katharine L. Diehl, et al. Nat Chem Biol. ;16(6):620-629. PMC7258299, F3
Pathway figure: Metabolic pathways that produce and interconvert acyl-CoAs involved in histone acylations
